Curated chemical-gene interactions, Comparative Toxicogenomics Database
Organism: Sus scrofa

The compound results in decreased expression of mRNA:
- CCND1, CCNE1, PCNA (PMID 31400776)

The compound results in decreased expression of protein:
- PCNA (PMID 31400776)

Interactions in context:
- pyrazolanthrone inhibits the reaction [the compound results in decreased phosphorylation of MAPK1 protein] (PMID 31400776)
- U 0126 promotes the reaction [the compound results in decreased phosphorylation of MAPK1 protein] (PMID 31400776)
- pyrazolanthrone inhibits the reaction [the compound results in decreased phosphorylation of MAPK3 protein] (PMID 31400776)
- U 0126 promotes the reaction [the compound results in decreased phosphorylation of MAPK3 protein] (PMID 31400776)
- pyrazolanthrone promotes the reaction [the compound results in decreased phosphorylation of MAPK8 protein] (PMID 31400776)
- U 0126 promotes the reaction [the compound results in decreased phosphorylation of MAPK8 protein] (PMID 31400776)
- pyrazolanthrone promotes the reaction [the compound results in decreased phosphorylation of MAPK9 protein] (PMID 31400776)
- U 0126 promotes the reaction [the compound results in decreased phosphorylation of MAPK9 protein] (PMID 31400776)
- Wortmannin promotes the reaction [the compound results in decreased phosphorylation of RPS6 protein] (PMID 31400776)
- pyrazolanthrone inhibits the reaction [the compound results in decreased phosphorylation of RPS6KA1 protein] (PMID 31400776)
- U 0126 promotes the reaction [the compound results in decreased phosphorylation of RPS6KA1 protein] (PMID 31400776)

Effects on cell and tissue processes:
- the compound results in decreased activation of protein kinase B activity, in Trophoblasts, Cells, Cultured (PMID 31400776)
- the compound results in decreased activation of protein kinase B activity, in Uterus, Epithelial Cells, Cells, Cultured (PMID 31400776)
- Wortmannin promotes the reaction [the compound results in decreased activation of protein kinase B activity], in Trophoblasts, Cells, Cultured (PMID 31400776)
- Wortmannin promotes the reaction [the compound results in decreased activation of protein kinase B activity], in Uterus, Epithelial Cells, Cells, Cultured (PMID 31400776)
- the compound results in increased negative regulation of cell population proliferation, in Trophoblasts, Cells, Cultured (PMID 31400776)
- the compound results in increased negative regulation of cell population proliferation, in Uterus, Epithelial Cells, Cells, Cultured (PMID 31400776)
- pyrazolanthrone inhibits the reaction [the compound results in increased negative regulation of cell population proliferation], in Trophoblasts, Cells, Cultured (PMID 31400776)
- pyrazolanthrone inhibits the reaction [the compound results in increased negative regulation of cell population proliferation], in Uterus, Epithelial Cells, Cells, Cultured (PMID 31400776)
- U 0126 inhibits the reaction [the compound results in increased negative regulation of cell population proliferation], in Uterus, Epithelial Cells, Cells, Cultured (PMID 31400776)
- Wortmannin inhibits the reaction [the compound results in increased negative regulation of cell population proliferation], in Trophoblasts, Cells, Cultured (PMID 31400776)
- Wortmannin inhibits the reaction [the compound results in increased negative regulation of cell population proliferation], in Uterus, Epithelial Cells, Cells, Cultured (PMID 31400776)
- the compound results in increased negative regulation of mitochondrial membrane potential, in Trophoblasts, Cells, Cultured (PMID 31400776)
- the compound results in increased negative regulation of mitochondrial membrane potential, in Uterus, Epithelial Cells, Cells, Cultured (PMID 31400776)
- the compound results in increased negative regulation of mitotic cell cycle, in Trophoblasts, Cells, Cultured (PMID 31400776)
- the compound results in increased negative regulation of mitotic cell cycle, in Uterus, Epithelial Cells, Cells, Cultured (PMID 31400776)
- the compound results in increased positive regulation of apoptotic process, in Trophoblasts, Cells, Cultured (PMID 31400776)
- the compound results in increased positive regulation of apoptotic process, in Uterus, Epithelial Cells, Cells, Cultured (PMID 31400776)
- the compound results in increased positive regulation of mitochondrial calcium ion concentration, in Trophoblasts, Cells, Cultured (PMID 31400776)
- the compound results in increased positive regulation of mitochondrial calcium ion concentration, in Uterus, Epithelial Cells, Cells, Cultured (PMID 31400776)
- the compound results in increased positive regulation of reactive oxygen species biosynthetic process, in Uterus, Epithelial Cells, Cells, Cultured (PMID 31400776)

Compound: Ivermectin (MeSH D007559)
